A drug

[Properties]
* Formula: C19H32N2O5
* Exact mass: 368.2311
* Mol weight: 368.47

[Efficacy]
* Antihypertensive, Angiotensin-converting enzyme inhibitor

[Targets]
* ACE (CD143)

[Pathways of the targets]
* Renin-angiotensin system (hsa04614)
* Renin secretion (hsa04924)

[Class]
* Cardiovascular agent
* DG01925  Renin-angiotensin system inhibitor
* DG01501  Angiotensin-converting enzyme inhibitor
* DG03231  Antihypertensive
* DG01501  Angiotensin-converting enzyme inhibitor

The drug described above: Perindopril (USAN/INN)
KEGG drug D03753

[Classification]
* Anatomical Therapeutic Chemical (ATC) classification > C CARDIOVASCULAR SYSTEM > C09 AGENTS ACTING ON THE RENIN-ANGIOTENSIN SYSTEM > C09A ACE INHIBITORS, PLAIN > C09AA ACE inhibitors, plain > C09AA04 Perindopril
* Drug groups > Cardiovascular agent > DG01925  Renin-angiotensin system inhibitor > DG01501  Angiotensin-converting enzyme inhibitor > DG00337  Perindopril
* Drug groups > Cardiovascular agent > DG03231  Antihypertensive > DG01501  Angiotensin-converting enzyme inhibitor > DG00337  Perindopril
* Target-based classification of drugs > Peptidases and inhibitors > Metallo peptidases > Family M2 > ACE (CD143)

[Comment]
* Active form of prodrug: Perindoprilat
* Same as: C07706
* ATC code: C09AA04
* Chemical structure group: DG00337
* Product (DG00337): D00624<JP/US>

[Cross-references]
* CAS: 82834-16-0
* PubChem: 17397842
* LigandBox: D03753
* NIKKAJI: J23.744B
